# signaling lymphocytic activation molecule family member 1
KEGG ortholog K06536
Symbol: SLAMF1, CD150

Pathways
Virion - Ebolavirus, Lyssavirus and Morbillivirus (map03265)
IgSF CAM signaling (map04517)
Measles (map05162)

Functional classification
KEGG Orthology (KO) > Brite Hierarchies > Protein families: signaling and cellular processes > Cell adhesion molecules
KEGG Orthology (KO) > Brite Hierarchies > Protein families: signaling and cellular processes > CD molecules
Cell adhesion molecules > Immunoglobulin superfamily > SLAM/CD2 family
CD molecules > Proteins

Genes in model organisms
Homo sapiens (human): SLAMF1
Mus musculus (house mouse): Slamf1
Rattus norvegicus (rat): Slamf1

References
Cocks BG et al. A novel receptor involved in T-cell activation. Nature 376:260-3 (1995) PMID:7617038
Tatsuo H et al. SLAM (CDw150) is a cellular receptor for measles virus. Nature 406:893-7 (2000) doi:10.1038/35022579
